Possible Homo sapiens genes, matched automatically to the figure's text: TLR4, STAT3, TF, SOCS3, IRF8

Caption: The Notch-signalling pathway in macrophage reprogramming and its interaction with the TLR-dependent signalling pathway. M2 TF: transcription factor of the genes involved in the M2 phenotype formation.
Paper: Current Concept and Update of the Macrophage Plasticity Concept: Intracellular Mechanisms of Reprogramming and M3 Macrophage “Switch” Phenotype. Igor Malyshev, et al. Biomed Res Int. 2015;2015:341308. PMC4561113, Figure 3
Pathway figure: Notch-signalling pathway in macrophage reprogramming and its interaction with the TLR-dependent signalling pathway
